hsa-miR-6756-3p
Homo sapiens, miRTarBase

Content: experimentally tested microRNA to target interactions; genes are those of the organism named

Weak evidence from HITS-CLIP, PMID 19536157 (27):
- ACVRL1 (activin A receptor like type 1)
- ASGR1 (asialoglycoprotein receptor 1)
- C8A (complement C8 alpha chain)
- CALN1 (calneuron 1)
- CLMN (calmin)
- CMKLR1 (chemerin chemokine-like receptor 1)
- CRAMP1 (cramped chromatin regulator 1)
- DHODH (dihydroorotate dehydrogenase (quinone))
- DMRTB1 (DMRT like family B with proline rich C-terminal 1)
- DNAJC30 (DnaJ heat shock protein family (Hsp40) member C30)
- FGFR1OP2 (FGFR1 oncogene partner 2)
- GDF6 (growth differentiation factor 6)
- GGA1 (golgi associated, gamma adaptin ear containing, ARF binding protein 1)
- ING5 (inhibitor of growth family member 5)
- KLHL5 (kelch like family member 5)
- LLPH (LLP homolog, long-term synaptic facilitation factor)
- LRRC20 (leucine rich repeat containing 20)
- MAP3K2 (mitogen-activated protein kinase kinase kinase 2)
- MAPK8IP3 (mitogen-activated protein kinase 8 interacting protein 3)
- METTL21A (methyltransferase 21A, HSPA lysine)
- NCAPG2 (non-SMC condensin II complex subunit G2)
- NOTCH2 (notch receptor 2)
- POU6F1 (POU class 6 homeobox 1)
- QTMAN (queuosine-tRNA mannosyltransferase)
- TENM4 (teneurin transmembrane protein 4)
- TRAF7 (TNF receptor associated factor 7)
- TYRO3 (TYRO3 protein tyrosine kinase)

Weak evidence from HITS-CLIP, PMID 23313552 (5):
MIDN NASP KHDC4 PTBP1 WAC

Weak evidence from HITS-CLIP, PMID 23824327 (114):
SCN1A, AQR, XPNPEP3, DDR2, EIF2AK2, MCOLN3, USP49, C15orf61, CXXC5, EPX, KIRREL1, ZDHHC21, SERPINA4, S1PR3, GNG12, FAM199X, QTRT1, PMEPA1, TECPR2, YY2, LCOR, LPCAT3, GCC1, VMA22, ZNF48,
VN1R1, PAN2, PLCXD3, SP1, BLOC1S5, NDUFAF6, ABCB7, TMLHE, MYO5A, MLF2, KCNMB4, KDM7A, PRICKLE1, LRRC47, SSTR3, CYBB, NUP42, TTPAL, PIGP, AMER1, ANKRD52, MMAB, PANK3, NDST1, CILP2,
ZNF562, GALC, MDFI, HSPA5, PPP3R1, STARD3NL, LSAMP, NUMBL, ADAM19, CABP4, LMBR1L, CD44, TNFSF8, TADA2A, TWSG1, EPHX2, SAMD12, TCEANC2, ATXN7L3, UBE2J1, KCNJ6, KIAA0319, NEDD9, TAFAZZIN, GLO1,
RNF128, TIMM10, RCBTB1, IP6K1, BAHD1, SMIM18, PHF20L1, THBS2, SHANK2, CERS6, ACVR2B, LAT2, CBS, REEP2, COA4, ZKSCAN2, TNS4, KLF8, DCAF5, ZNF740, FBXO44, RBMXL1, IPO11, PELO, ZNF664,
ZNF446, RXRB, SND1, SUCLG2, ZSCAN22, PRSS38, UFM1, PALD1, SOX4, KLK2, EFCAB14, NOL9, DYM, DUSP22

Weak evidence from HITS-CLIP, PMID 24906430 (1):
- ANKLE1 (ankyrin repeat and LEM domain containing 1)

Weak evidence from HITS-CLIP, PMID 28735896 (1):
ZFP36L2

Weak evidence from PAR-CLIP, HITS-CLIP, PMID 21572407 (1):
LONRF3

Weak evidence from PAR-CLIP, PMID 20371350 (7):
- FAM204A (family with sequence similarity 204 member A)
- GALNT8 (polypeptide N-acetylgalactosaminyltransferase 8)
- PRMT7 (protein arginine methyltransferase 7)
- ARMC10 (armadillo repeat containing 10)
- HSP90AA1 (heat shock protein 90 alpha family class A member 1)
- APLN (apelin)
- PDCD4 (programmed cell death 4)

Weak evidence from PAR-CLIP, PMID 22012620 (5):
GPR176, TAF1D, UBA6, UMPS, ZSCAN16

Weak evidence from PAR-CLIP, PMID 22100165 (2):
ATP10D, SNX1

Weak evidence from PAR-CLIP, PMID 22291592 (2):
ACTRT3, SLC12A7

Weak evidence from PAR-CLIP, PMID 23446348 (8):
UBE2K, FLOT1, KMT2D, H2AC18, STMN1, GIGYF1, H2AC19, FYRD1

Weak evidence from PAR-CLIP, PMID 23592263 (4):
- BCL2L2-PABPN1 (BCL2L2-PABPN1 readthrough)
- CELF1 (CUGBP Elav-like family member 1)
- E2F2 (E2F transcription factor 2)
- PABPN1 (poly(A) binding protein nuclear 1)

Weak evidence from PAR-CLIP, PMID 23708386 (2):
- GDF11 (growth differentiation factor 11)
- RHEBL1 (RHEB like 1)

Weak evidence from PAR-CLIP, PMID 26701625 (1):
CCT7

Weak evidence from PAR-CLIP, PMID 27292025 (2):
- CADPS2 (calcium dependent secretion activator 2)
- CDHR1 (cadherin related family member 1)
